EC 3.4.11.3: cystinyl aminopeptidase (BRENDA) (part 2 of 5)
Reaction: Release of an N-terminal amino acid, Cys-/-Xaa-, in which the half-cystine residue is involved in a disulfide loop, notably in oxytocin or vasopressin. Hydrolysis rates on a range of aminoacyl arylamides exceed that for the cystinyl derivative, however
Inhibitors (-) in Homo sapiens: N-[4-amino-3-(D-norleucylamino)benzoyl]-L-valine [Papakyriakou 2015]; N-[4-amino-3-(L-arginylamino)benzoyl]-L-tryptophan [Papakyriakou 2015]; N-[4-amino-3-(L-arginylamino)benzoyl]-L-valine [Papakyriakou 2015]; N-[4-amino-3-(L-norleucylamino)benzoyl]-L-tryptophan [Papakyriakou 2015]; N-[4-amino-3-(L-tyrosylamino)benzoyl]-L-tryptophan [Papakyriakou 2015]; N-[4-amino-3-(L-tyrosylamino)benzoyl]-L-valine [Papakyriakou 2015]; N2-(4-amino-3-[[(2S)-2-amino-4-phenylbutanoyl]amino]benzoyl)-L-ornithine [Papakyriakou 2015]; N2-[4-amino-3-(L-leucylamino)benzoyl]-L-lysine [Papakyriakou 2015]; N2-[4-amino-3-(L-phenylalanylamino)benzoyl]-L-lysine [Papakyriakou 2015]; N2-[4-amino-3-(L-tyrosylamino)benzoyl]-L-lysine [Papakyriakou 2015]; DG002A [Hanson 2019]; DG002B [Hanson 2019]; DG013A [Hanson 2019]; DG013B [Hanson 2019]; DG023 [Hanson 2019]; DG026 [Hanson 2019]; amino(phenyl)methyl phosphonic acid [Svensson 2015]; virtual screening from three-dimensional structure models for transition state analogue inhibitors of IRAP based on quantum mechanically derived reaction coordinates, overview. Transition state and high energy intermediate mimetics have the potential to be very potent enzyme inhibitors. Method development and evaluation [Svensson 2015]; N2-(2- 8[(1-amino-3-phenylpropyl)(hydroxy)phosphoryl]methyl]-4-methylpentanoyl)-L-lysyl-L-histidyl-L-histidyl-L-alanyl-L-phenylalanyl-L-seryl-L-phenylalanyl-L-lysine (i.e. DG025, an antigenic peptide precursor analogue, enzyme binding structure determination and analysis. The canonical orientation of the two N-terminal residues of DG025 is defined by the transition state nature of the ligand and the hydrophobic and aromatic interactions of the hPhe residue in the S1 specificity pocket of the enzyme (and in particular with Phe544). The remaining of the peptide extends toward the base of the cavity, where it is sandwiched between domains II and IV) [Mpakali 2015]; ethyl 2-acetamido-7-hydroxy-4-(3-quinolinyl)-4H-chromene-3-carboxylate (HFI-437) [Mpakali 2017]; enzyme IRAP undergoes a conformational change upon inhibitor binding, docking study. Analysis of structural determinants for inhibitor selectivity, overview. Significant affinity is generated by structural elements common to all homologous enzymes: the active-site Zn(II) atom, the catalytic Tyr549 and Glu465, N-terminus recognition by Glu295, Glu431, and Glu487, and the S1 specificity residue Phe544 [Mpakali 2017]; [(5R)-6-amino-5-benzyl-2-(2,2-diphenylethyl)-3,6-dioxohexyl][(1R)-1-amino-3-phenylpropyl]phosphinic acid (i.e. DG026, a phosphinic pseudotripeptide that acts as very potent inhibitor of IRAP. DG026 is able to selectively downregulate IRAP-dependent cross-presentation by dendritic cells but leave ERAP1-dependent cross-presentation unaffected. Enzyme binding structure determination and analysis, overview) [Mpakali 2017]
Ki in Homo sapiens: 0.0014 mM for amastatin (pH 7.5, 37°C) [Matsumoto 2000]; 0.003 mM for L-Arg-vasopressin (mutant A429G, 37°C) [Ye 2007]; 0.016 mM for L-Arg-vasopressin (mutant N432A, 37°C) [Ye 2007]; 0.335 mM for L-Leu-enkephalin (mutant N432A, 37°C) [Ye 2007]; 0.417 mM for L-Leu-enkephalin (mutant A429G, 37°C) [Ye 2007]; 0.711 mM for L-Leu-enkephalin (wild-type, 37°C) [Ye 2007]; 2.06 mM for L-Leu-enkephalin (mutant G428Q, 37°C) [Ye 2007]; 2.44 mM for L-Leu-enkephalin (mutant G428D, 37°C) [Ye 2007]; 3.17 mM for L-Leu-enkephalin (mutant G428E, 37°C) [Ye 2007]; 0.0000046 mM for L-Val-L-Tyr-L-Ile-L-His-L-Pro-L-Phe (pH 7.4, 37°C) [Axen 2006, Axen 2007]; 0.0000065 mM for L-Val-L-Tyr-L-Ile-L-Cys-L-Pro-L-Cys (pH 7.4, 37°C) [Axen 2006]; 0.0000079 mM for L-Val-L-Tyr-L-Ile-L-His-L-Pro-L-cyclohexylalanine (pH 7.4, 37°C) [Axen 2006]; 0.0000019 mM for L-Val-L-Tyr-L-Ile-2-aminomethylphenylacetic acid (pH 7.4, 37°C) [Axen 2007]; 0.00006 mM for angiotensin IV (in 50 mM Tris-HCl (pH 7.4), 140 mM NaCl, 0.1% (w/v) bovine serum albumin, and 0.1 mM phenylmethylsulfonyl fluoride, at 37°C) [Andersson 2008]; 0.0012 mM for N-[[3-(4-hydroxybenzyl)-5-(L-valylamino)phenyl]carbonyl]-L-isoleucyl-L-histidyl-L-prolyl-L-phenylalanine [Andersson 2008]; 0.0013 mM for (2-[[(N-[[3-(4-hydroxybenzyl)-5-(L-valylamino)phenyl]carbonyl]-L-isoleucyl)amino]methyl]phenyl)acetic acid [Andersson 2008]; 0.0013 mM for 2-[[(N-[[3-(4-hydroxybenzyl)-5-(L-valylamino)phenyl]carbonyl]-L-isoleucyl)amino]methyl]benzoic acid [Andersson 2008]; 0.0014 mM for (2-[[(N-[[3-(4-hydroxybenzyl)-5-(L-norleucylamino)phenyl]carbonyl]-L-isoleucyl)amino]methyl]phenyl)acetic acid [Andersson 2008]; 0.0018 mM for 2-[[(N-[[3-(4-hydroxybenzyl)-5-(L-norleucylamino)phenyl]carbonyl]-L-isoleucyl)amino]methyl]benzoic acid [Andersson 2008]; 0.0033 mM for (2-[[(1-[[3-(4-hydroxybenzyl)-5-(L-norleucylamino)phenyl]carbonyl]-L-prolyl)amino]methyl]phenyl)acetic acid [Andersson 2008]; 0.0037 mM for 2-[[(N-[[3-(4-hydroxybenzyl)-5-(L-norleucylamino)phenyl]carbonyl]-L-leucyl)amino]methyl]benzoic acid [Andersson 2008]; 0.0039 mM for (2-[[(N-[[3-(4-hydroxybenzyl)-5-(L-norleucylamino)phenyl]carbonyl]-L-leucyl)amino]methyl]phenyl)acetic acid [Andersson 2008]; 0.0063 mM for 2-[[(1-[[3-(4-hydroxybenzyl)-5-(L-norleucylamino)phenyl]carbonyl]-L-prolyl)amino]methyl]benzoic acid [Andersson 2008]; 0.0074 mM for (2-[[(1-[[3-(4-hydroxybenzyl)-5-(L-valylamino)phenyl]carbonyl]-L-prolyl)amino]methyl]phenyl)acetic acid [Andersson 2008]; 0.012 mM for 2-[[(1-[[3-(4-hydroxybenzyl)-5-(L-valylamino)phenyl]carbonyl]-L-prolyl)amino]methyl]benzoic acid [Andersson 2008]
Ki in Homo sapiens: 16 mM for [2-[([[3-(4-hydroxybenzyl)-5-(L-valylamino)phenyl]carbonyl]amino)methyl]phenyl]acetic acid [Andersson 2008]; 35 mM for [2-[([[3-amino-5-(4-hydroxybenzyl)phenyl]carbonyl]amino)methyl]phenyl]acetic acid [Andersson 2008]; 76 mM for N-[[3-(4-hydroxybenzyl)-5-(L-valylamino)phenyl]carbonyl]-L-isoleucine [Andersson 2008]; 97 mM for (2-[[(N-[[3-amino-5-(4-hydroxybenzyl)phenyl]carbonyl]-L-isoleucyl)amino]methyl]phenyl)acetic acid [Andersson 2008]; 0.00003 mM for ethyl 2-(acetylamino)-7-hydroxy-4-(quinolin-3-yl)-4H-chromene-3-carboxylate (pH 7.4, 37°C) [Mountford 2014]; 0.00036 mM for ethyl 2-amino-7-hydroxy-4-(quinolin-3-yl)-4H-chromene-3-carboxylate (pH 7.4, 37°C) [Mountford 2014]; 0.00048 mM for ethyl 2-(acetylamino)-7-hydroxy-4-(pyridin-3-yl)-4H-chromene-3-carboxylate (pH 7.4, 37°C) [Mountford 2014]; 0.0009 mM for ethyl 2-amino-7-hydroxy-4-(quinolin-4-yl)-4H-chromene-3-carboxylate (pH 7.4, 37°C) [Mountford 2014]; 0.0016 mM for propyl 2-amino-7-hydroxy-4-(pyridin-3-yl)-4H-chromene-3-carboxylate (pH 7.4, 37°C) [Mountford 2014]; 0.0017 mM for benzyl 2-amino-7-hydroxy-4-(pyridin-3-yl)-4H-chromene-3-carboxylate (pH 7.4, 37°C) [Mountford 2014]; 0.0018 mM for ethyl 2-amino-7-hydroxy-4-(pyridin-3-yl)-4H-chromene-3-carboxylate (pH 7.4, 37°C) [Mountford 2014]; 0.0026 mM for butyl 2-amino-7-hydroxy-4-(pyridin-3-yl)-4H-chromene-3-carboxylate (pH 7.4, 37°C) [Mountford 2014]; 0.0029 mM for ethyl 2-amino-7-hydroxy-4-(pyridin-2-yl)-4H-chromene-3-carboxylate (pH 7.4, 37°C) [Mountford 2014]; 0.003 mM for ethyl 2-amino-4-(5,8-dihydroquinolin-2-yl)-7-hydroxy-4H-chromene-3-carboxylate (pH 7.4, 37°C) [Mountford 2014]; 0.0032 mM for ethyl 2-amino-4-(3-cyanophenyl)-7-hydroxy-4H-chromene-3-carboxylate (pH 7.4, 37°C) [Mountford 2014]; 0.0037 mM for ethyl 2-amino-7-hydroxy-4-(pyridin-4-yl)-4H-chromene-3-carboxylate (pH 7.4, 37°C) [Mountford 2014]; 0.004 mM for 2-methoxyethyl 2-amino-7-hydroxy-4-(pyridin-3-yl)-4H-chromene-3-carboxylate (pH 7.4, 37°C) [Mountford 2014]; 0.0049 mM for methyl 2-amino-7-hydroxy-4-(pyridin-3-yl)-4H-chromene-3-carboxylate (pH 7.4, 37°C) [Mountford 2014]; 0.0053 mM for ethyl 2-amino-4-[4-(dimethylamino)phenyl]-7-hydroxy-4H-chromene-3-carboxylate (pH 7.4, 37°C) [Mountford 2014]; 0.0056 mM for ethyl 2-amino-6-chloro-7-hydroxy-4-(pyridin-3-yl)-4H-chromene-3-carboxylate (pH 7.4, 37°C) [Mountford 2014]; 0.0062 mM for ethyl 2-amino-4-(3,4-dimethoxyphenyl)-7-hydroxy-4H-chromene-3-carboxylate (pH 7.4, 37°C) [Mountford 2014]; 0.0077 mM for ethyl 2-amino-7-hydroxy-4-(4-nitrophenyl)-4H-chromene-3-carboxylate (pH 7.4, 37°C) [Mountford 2014]
Ki in Homo sapiens: 0.0098 mM for ethyl 2-amino-8-hydroxy-4-(pyridin-3-yl)-4H-chromene-3-carboxylate (pH 7.4, 37°C) [Mountford 2014]; 0.011 mM for ethyl 2-amino-4-(4-cyanophenyl)-7-hydroxy-4H-chromene-3-carboxylate (pH 7.4, 37°C) [Mountford 2014]; 0.0119 mM for tert-butyl 2-amino-7-hydroxy-4-(pyridin-3-yl)-4H-chromene-3-carboxylate (pH 7.4, 37°C) [Mountford 2014]; 0.014 mM for ethyl 2-amino-4-(2,4-dichloropyridin-3-yl)-7-hydroxy-4H-chromene-3-carboxylate (pH 7.4, 37°C) [Mountford 2014]; 0.035 mM for ethyl 2-amino-4-(3-chlorophenyl)-7-hydroxy-4H-chromene-3-carboxylate (pH 7.4, 37°C) [Mountford 2014]; 0.042 mM for ethyl 2-amino-7-hydroxy-4-(2-nitrophenyl)-4H-chromene-3-carboxylate (pH 7.4, 37°C) [Mountford 2014]; 0.05 mM for 2-amino-4-(3,4-dimethoxyphenyl)-7-hydroxy-4H-chromene-3-carbonitrile (pH 7.4, 37°C) [Mountford 2014]; 0.1 mM for 2-amino-7-hydroxy-4-(4-methoxyphenyl)-4H-chromene-3-carbonitrile (value above, pH 7.4, 37°C) [Mountford 2014]; 0.1 mM for 2-amino-7-hydroxy-4-(3-methoxyphenyl)-4H-chromene-3-carbonitrile (value above, pH 7.4, 37°C) [Mountford 2014]; 0.1 mM for 2-amino-4-(3,5-dimethoxyphenyl)-7-hydroxy-4H-chromene-3-carbonitrile (value above, pH 7.4, 37°C) [Mountford 2014]; 0.1 mM for 2-amino-7-hydroxy-4-(3,4,5-trimethoxyphenyl)-4H-chromene-3-carbonitrile (value above, pH 7.4, 37°C) [Mountford 2014]; 0.1 mM for 2-amino-7-hydroxy-4-(pyridin-4-yl)-4H-chromene-3-carbonitrile (value above, pH 7.4, 37°C) [Mountford 2014]; 0.1 mM for 2-amino-4-[4-(dimethylamino)phenyl]-7-hydroxy-4H-chromene-3-carbonitrile (value above, pH 7.4, 37°C) [Mountford 2014]; 0.1 mM for ethyl 2-amino-7-hydroxy-4-phenyl-4H-chromene-3-carboxylate (value above, pH 7.4, 37°C) [Mountford 2014]; 0.1 mM for ethyl 2-amino-4-(2-cyanophenyl)-7-hydroxy-4H-chromene-3-carboxylate (value above, pH 7.4, 37°C) [Mountford 2014]; 0.1 mM for ethyl 2-amino-7-hydroxy-4-(4-methylphenyl)-4H-chromene-3-carboxylate (value above, pH 7.4, 37°C) [Mountford 2014]; 0.1 mM for ethyl 2-amino-4-(4-bromophenyl)-7-hydroxy-4H-chromene-3-carboxylate (value above, pH 7.4, 37°C) [Mountford 2014]; 0.1 mM for ethyl 2-amino-4-(4-chlorophenyl)-7-hydroxy-4H-chromene-3-carboxylate (value above, pH 7.4, 37°C) [Mountford 2014]; 0.1 mM for ethyl 2-amino-7-hydroxy-4-[4-(pyridin-2-yl)phenyl]-4H-chromene-3-carboxylate (value above, pH 7.4, 37°C) [Mountford 2014]; 0.1 mM for ethyl 2-amino-4-(pyridin-3-yl)-4H-benzo[h]chromene-3-carboxylate (value above, pH 7.4, 37°C) [Mountford 2014]; 0.1 mM for ethyl 2-amino-4-(pyridin-3-yl)-4H-benzo[g]chromene-3-carboxylate (value above, pH 7.4, 37°C) [Mountford 2014]
IC50 in Homo sapiens: 0.000105 mM for benzyl N-[4-amino-3-(L-norleucylamino)benzoyl]-L-tryptophanate (pH and temperature not specified in the publication) [Papakyriakou 2015]; 0.000296 mM for N-[4-amino-3-(L-norleucylamino)benzoyl]-L-tryptophan (pH and temperature not specified in the publication) [Papakyriakou 2015]; 0.000438 mM for benzyl N-[3-amino-4-(L-norleucylamino)benzoyl]-L-tryptophanate (pH and temperature not specified in the publication) [Papakyriakou 2015]; 0.000655 mM for N-[4-amino-3-(L-arginylamino)benzoyl]-L-tryptophan (pH and temperature not specified in the publication) [Papakyriakou 2015]; 0.000933 mM for benzyl N-[4-amino-3-[(O-benzyl-L-tyrosyl)amino]benzoyl]-L-tryptophanate (pH and temperature not specified in the publication) [Papakyriakou 2015]; 0.000966 mM for methyl N-[4-amino-3-(L-arginylamino)benzoyl]-D-tyrosinate (pH and temperature not specified in the publication) [Papakyriakou 2015]; 0.001 mM for benzyl N-[4-amino-3-(D-norleucylamino)benzoyl]-L-valinate (pH and temperature not specified in the publication) [Papakyriakou 2015]; 0.0012 mM for methyl N-[4-amino-3-(D-norleucylamino)benzoyl]-D-tyrosinate (pH and temperature not specified in the publication) [Papakyriakou 2015]; 0.0013 mM for benzyl N-(4-amino-3-[[(2S)-2-amino-4-phenylbutanoyl]amino]benzoyl)-L-tryptophanate (pH and temperature not specified in the publication) [Papakyriakou 2015]; 0.0013 mM for methyl N-(3-amino-4-[[(2S)-2-amino-4-phenylbutanoyl]amino]benzoyl)-L-tyrosinate (pH and temperature not specified in the publication) [Papakyriakou 2015]; 0.0013 mM for N-[3-amino-4-(L-tyrosylamino)benzoyl]-L-tryptophan (pH and temperature not specified in the publication) [Papakyriakou 2015]; 0.0017 mM for methyl 3-amino-4-[(O-benzyl-L-tyrosyl)amino]benzoate (pH and temperature not specified in the publication) [Papakyriakou 2015]; 0.0017 mM for N-[3-amino-4-(L-norleucylamino)benzoyl]-L-tryptophan (pH and temperature not specified in the publication) [Papakyriakou 2015]; 0.0021 mM for methyl 4-amino-3-([(2S)-2-amino-4-[4-(benzyloxy)phenyl]butanoyl]amino)benzoate (pH and temperature not specified in the publication) [Papakyriakou 2015]; 0.0022 mM for methyl N-[3-amino-4-(L-arginylamino)benzoyl]-L-tyrosinate (pH and temperature not specified in the publication) [Papakyriakou 2015]; 0.0024 mM for benzyl N-(3-amino-4-[[(2S)-2-amino-4-phenylbutanoyl]amino]benzoyl)-L-tryptophanate (pH and temperature not specified in the publication) [Papakyriakou 2015]; 0.0025 mM for methyl N2-(3,4-diaminobenzoyl)-L-argininate (pH and temperature not specified in the publication) [Papakyriakou 2015]
IC50 in Homo sapiens: 0.0029 mM for methyl N-[3-amino-4-[(O-benzyl-L-tyrosyl)amino]benzoyl]-L-tyrosinate (pH and temperature not specified in the publication) [Papakyriakou 2015]; 0.0033 mM for N-[4-amino-3-(L-arginylamino)benzoyl]-L-valine (pH and temperature not specified in the publication) [Papakyriakou 2015]; 0.0033 mM for methyl 3-amino-4-(L-norleucylamino)benzoate (pH and temperature not specified in the publication) [Papakyriakou 2015]; 0.0034 mM for benzyl N-[3-amino-4-([(2S)-2-amino-4-[4-(benzyloxy)phenyl]butanoyl]amino)benzoyl]-L-tryptophanate (pH and temperature not specified in the publication) [Papakyriakou 2015]; 0.0036 mM for methyl N-(4-amino-3-[[(2S)-2-amino-4-phenylbutanoyl]amino]benzoyl)-L-tyrosinate (pH and temperature not specified in the publication) [Papakyriakou 2015]; 0.0036 mM for methyl N-[3-amino-4-(L-norleucylamino)benzoyl]-L-tyrosinate (pH and temperature not specified in the publication) [Papakyriakou 2015]; 0.0037 mM for methyl N-[3-amino-4-(L-tyrosylamino)benzoyl]-L-tyrosinate (pH and temperature not specified in the publication) [Papakyriakou 2015]; 0.0037 mM for benzyl N-[3-amino-4-(L-leucylamino)benzoyl]-L-tryptophanate (pH and temperature not specified in the publication) [Papakyriakou 2015]; 0.0038 mM for N2-[4-amino-3-(L-phenylalanylamino)benzoyl]-L-lysine (pH and temperature not specified in the publication) [Papakyriakou 2015]; 0.0038 mM for benzyl N-[3-amino-4-[(O-benzyl-L-tyrosyl)amino]benzoyl]-L-tryptophanate (pH and temperature not specified in the publication) [Papakyriakou 2015]; 0.0039 mM for benzyl N-[3-amino-4-(L-norleucylamino)benzoyl]-L-valinate (pH and temperature not specified in the publication) [Papakyriakou 2015]; 0.0041 mM for N2-[4-amino-3-(L-leucylamino)benzoyl]-L-lysine (pH and temperature not specified in the publication) [Papakyriakou 2015]; 0.0044 mM for N-(4-amino-3-[[(2R)-2-amino-4-(4-hydroxyphenyl)butanoyl]amino]benzoyl)-L-tryptophan (pH and temperature not specified in the publication) [Papakyriakou 2015]; 0.0047 mM for methyl N2-(3-amino-4-[[(2S)-2-amino-4-phenylbutanoyl]amino]benzoyl)-L-argininate (pH and temperature not specified in the publication) [Papakyriakou 2015]; 0.0048 mM for N2-[4-amino-3-(L-tyrosylamino)benzoyl]-L-lysine (pH and temperature not specified in the publication) [Papakyriakou 2015]; 0.0049 mM for methyl N2-[3-amino-4-(L-arginylamino)benzoyl]-L-lysinate (pH and temperature not specified in the publication) [Papakyriakou 2015]; 0.0052 mM for N-(3-amino-4-[[(2S)-2-amino-4-(4-hydroxyphenyl)butanoyl]amino]benzoyl)-L-tryptophan (pH and temperature not specified in the publication) [Papakyriakou 2015]
IC50 in Homo sapiens: 0.0057 mM for methyl N2-[4-amino-3-([(2S)-2-amino-4-[4-(benzyloxy)phenyl]butanoyl]amino)benzoyl]-L-lysinate (pH and temperature not specified in the publication) [Papakyriakou 2015]; 0.0071 mM for benzyl N-[4-amino-3-(L-tyrosylamino)benzoyl]-L-tryptophanate (pH and temperature not specified in the publication) [Papakyriakou 2015]; 0.0072 mM for methyl 4-amino-3-(L-norleucylamino)benzoate (pH and temperature not specified in the publication) [Papakyriakou 2015]; 0.0076 mM for N-[3-amino-4-(L-arginylamino)benzoyl]-L-tryptophan (pH and temperature not specified in the publication) [Papakyriakou 2015]; 0.0083 mM for methyl 3-amino-4-(L-tyrosylamino)benzoate (pH and temperature not specified in the publication) [Papakyriakou 2015]; 0.0099 mM for methyl N-(3,4-diaminobenzoyl)-L-tyrosinate (pH and temperature not specified in the publication) [Papakyriakou 2015]; 0.01 mM for methyl 4-amino-3-[(O-benzyl-L-tyrosyl)amino]benzoate (pH and temperature not specified in the publication) [Papakyriakou 2015]; 0.01 mM for 4-amino-3-[(O-benzyl-L-tyrosyl)amino]benzoic acid (pH and temperature not specified in the publication) [Papakyriakou 2015]; 0.01 mM for 4-amino-3-(L-tyrosylamino)benzoic acid (pH and temperature not specified in the publication) [Papakyriakou 2015]; 0.01 mM for methyl N2-(4-amino-3-[[(2S)-2-amino-4-phenylbutanoyl]amino]benzoyl)-L-lysinate (pH and temperature not specified in the publication) [Papakyriakou 2015]; 0.0107 mM for methyl N2-(4-amino-3-[[(2S)-2-amino-4-(4-hydroxyphenyl)butanoyl]amino]benzoyl)-L-lysinate (pH and temperature not specified in the publication) [Papakyriakou 2015]; 0.012 mM for methyl 4-amino-3-[[(2S)-2-amino-4-(4-hydroxyphenyl)butanoyl]amino]benzoate (pH and temperature not specified in the publication) [Papakyriakou 2015]; 0.012 mM for benzyl N-[4-amino-3-(L-tyrosylamino)benzoyl]-L-valinate (pH and temperature not specified in the publication) [Papakyriakou 2015]; 0.014 mM for methyl 4-amino-3-(L-arginylamino)benzoate (pH and temperature not specified in the publication) [Papakyriakou 2015]; 0.014 mM for benzyl N-(3-amino-4-[[(2S)-2-amino-4-phenylbutanoyl]amino]benzoyl)-L-valinate (pH and temperature not specified in the publication) [Papakyriakou 2015]; 0.02 mM for methyl N2-(3-amino-4-[[(2S)-2-amino-4-phenylbutanoyl]amino]benzoyl)-L-lysinate (pH and temperature not specified in the publication) [Papakyriakou 2015]; 0.02 mM for N-(3-amino-4-[[(2S)-2-amino-4-phenylbutanoyl]amino]benzoyl)-L-valine (pH and temperature not specified in the publication) [Papakyriakou 2015]
IC50 in Homo sapiens: 0.022 mM for methyl N-[4-amino-3-(L-tyrosylamino)benzoyl]-L-tyrosinate (pH and temperature not specified in the publication) [Papakyriakou 2015]; 0.022 mM for methyl N-(3,4-diaminobenzoyl)-L-tyrosinate (pH and temperature not specified in the publication) [Papakyriakou 2015]; 0.031 mM for methyl N2-[4-amino-3-(L-norleucylamino)benzoyl]-D-argininate (pH and temperature not specified in the publication) [Papakyriakou 2015]; 0.031 mM for methyl 3-amino-4-[[(2S)-2-amino-4-phenylbutanoyl]amino]benzoate (pH and temperature not specified in the publication) [Papakyriakou 2015]; 0.034 mM for 4-amino-3-(L-arginylamino)benzoic acid (pH and temperature not specified in the publication) [Papakyriakou 2015]; 0.0357 mM for methyl N2-[3-amino-4-(L-norleucylamino)benzoyl]-L-lysinate (pH and temperature not specified in the publication) [Papakyriakou 2015]; 0.0396 mM for methyl 3-amino-4-(L-arginylamino)benzoate (pH and temperature not specified in the publication) [Papakyriakou 2015]; 0.057 mM for methyl 4-amino-3-(L-tyrosylamino)benzoate (pH and temperature not specified in the publication) [Papakyriakou 2015]; 0.07 mM for methyl N2-[3-amino-4-(L-tyrosylamino)benzoyl]-L-lysinate (pH and temperature not specified in the publication) [Papakyriakou 2015]; 0.1 mM for N2-(4-amino-3-[[(2S)-2-amino-4-phenylbutanoyl]amino]benzoyl)-L-ornithine (pH and temperature not specified in the publication) [Papakyriakou 2015]; 0.1 mM for methyl N2-[4-amino-3-(L-norleucylamino)benzoyl]-L-lysinate (pH and temperature not specified in the publication) [Papakyriakou 2015]; 0.1 mM for N-[4-amino-3-(L-tyrosylamino)benzoyl]-L-valine (pH and temperature not specified in the publication) [Papakyriakou 2015]; 0.1 mM for methyl N-[4-amino-3-(L-tyrosylamino)benzoyl]-L-threoninate (pH and temperature not specified in the publication) [Papakyriakou 2015]; 0.1 mM for N-[4-amino-3-(L-tyrosylamino)benzoyl]-L-tryptophan (pH and temperature not specified in the publication) [Papakyriakou 2015]; 0.1 mM for N-[4-amino-3-(D-norleucylamino)benzoyl]-L-valine (pH and temperature not specified in the publication) [Papakyriakou 2015]; 0.1 mM for methyl N2-(3,4-diaminobenzoyl)-L-lysinate (pH and temperature not specified in the publication) [Papakyriakou 2015]; 0.1 mM for N-(3,4-diaminobenzoyl)-L-tryptophan (pH and temperature not specified in the publication) [Papakyriakou 2015]; 0.1 mM for methyl N2-[3-amino-4-(L-leucylamino)benzoyl]-L-lysinate (pH and temperature not specified in the publication) [Papakyriakou 2015]
IC50 in Homo sapiens: 0.1 mM for N-[3-amino-4-(L-norleucylamino)benzoyl]-L-valine (pH and temperature not specified in the publication) [Papakyriakou 2015]; 0.000002 mM for DG023 (pH and temperature not specified in the publication) [Hanson 2019]; 0.00003 mM for DG013A (pH and temperature not specified in the publication) [Hanson 2019]; 0.000032 mM for DG026 (pH and temperature not specified in the publication) [Hanson 2019]; 0.000218 mM for DG002A (pH and temperature not specified in the publication) [Hanson 2019]; 0.000344 mM for DG002B (pH and temperature not specified in the publication) [Hanson 2019]; 0.0022 mM for DG013B (pH and temperature not specified in the publication) [Hanson 2019]; 0.0000077 mM for N2-(2- 8[(1-amino-3-phenylpropyl)(hydroxy)phosphoryl]methyl]-4-methylpentanoyl)-L-lysyl-L-histidyl-L-histidyl-L-alanyl-L-phenylalanyl-L-seryl-L-phenylalanyl-L-lysine (pH 7.0, 37°C, recombinant wild-type enzyme) [Mpakali 2015]
KM in Homo sapiens: 0.15 mM for S-benzyl-L-cysteine-p-nitroanilide (pH 6.2, SP I) [Roy 1989]; 0.236 mM for S-benzyl-L-cysteine-p-nitroanilide (pH 6.2, SP II) [Roy 1989]; 0.405 mM for S-benzyl-L-cysteine-p-nitroanilide (pH 7.4, SP I) [Roy 1989]; 0.441 mM for S-benzyl-L-cysteine-p-nitroanilide (pH 7.4, SP II) [Roy 1989]; 0.504 mM for L-leucine-p-nitroanilide (pH 7.4) [Roy 1989]; 0.647 mM for L-leucine-p-nitroanilide (pH 7.4, SP I) [Roy 1989]; 0.672 mM for L-leucine-p-nitroanilide (pH 6.2, SP II) [Roy 1989]; 0.867 mM for L-leucine-p-nitroanilide (pH 6.2, SP I) [Roy 1989]; 0.029 mM for L-Trp-2-naphthylamide [Sakura 1981]; 0.046 mM for L-Arg-2-naphthylamide [Sakura 1981]; 0.5 mM for L-Ala-2-naphthylamide [Sakura 1981]; 0.59 mM for L-Leu-2-naphthylamide [Sakura 1981]; 0.29 mM for S-benzyl-L-cysteine-p-nitroanilide (pH 6.0) [Cornell 1980]; 0.36 mM for leucyl-p-nitroanilide (pH 7.4) [Cornell 1980]; 0.45 mM for S-benzyl-L-cysteine-p-nitroanilide (pH 7.4) [Cornell 1980]; 0.14 mM for S-benzyl-L-cysteine-p-nitroanilide [Hiwada 1978]; 0.23 mM for L-leucine-p-nitroanilide [Hiwada 1978]; 0.0051 mM for Oxytocin [Sjoeholm 1967a]; 0.0107 mM for lysine-vasopressin [Sjoeholm 1967a]; 0.006 mM for S-benzyl-cysteine-4-methylcoumarin 7-amide [Yamamoto 1988]; 0.022 mM for arginine-4-methylcoumarin 7-amide [Yamamoto 1988]; 0.11 mM for L-Phe-7-amido-4-methylcoumarin [Yamamoto 1988]; 0.0056 mM for S-benzyl-L-cysteine-p-nitroanilide (CAP-I) [Itoh 1997]; 0.038 mM for S-benzyl-L-cysteine-p-nitroanilide (CAP-II) [Itoh 1997]; 0.0225 mM for Leu-4-methylcoumaryl-7-amide (pH 7.5, 37°C) [Matsumoto 2000]; 0.0436 mM for S-benzyl-Cys-4-methylcoumaryl-7-amide (pH 7.5, 37°C) [Matsumoto 2000]; 0.243 mM for Leu-4-nitroanilide (pH 7.4, 37°C, mutant enzyme A429G) [Laustsen 2001]; 0.331 mM for Cys-4-nitroanilide (pH 7.4, 37°C, wild-type enzyme) [Laustsen 2001]; 0.4567 mM for Leu-4-nitroanilide (pH 7.4, 37°C, mutant enzyme M430I) [Laustsen 2001]; 0.488 mM for Leu-4-nitroanilide (pH 7.4, 37°C, wild-type enzyme) [Laustsen 2001]; 0.529 mM for Arg-4-nitroanilide (pH 7.4, 37°C, wild-type enzyme) [Laustsen 2001]; 0.593 mM for Leu-4-nitroanilide (pH 7.4, 37°C, mutant enzyme G428A) [Laustsen 2001]; 0.9148 mM for Leu-4-nitroanilide (pH 7.4, 37°C, mutant enzyme M430K) [Laustsen 2001]; 0.045 mM for L-Leu-2-naphthylamide (mutant N432A, 37°C) [Ye 2007]; 0.0632 mM for L-Leu-2-naphthylamide (wild-type, 37°C) [Ye 2007]; 0.087 mM for L-Leu-2-naphthylamide (mutant G428Q, 37°C) [Ye 2007]; 0.119 mM for L-Leu-2-naphthylamide (mutant G428E, 37°C) [Ye 2007]
KM in Homo sapiens: 0.124 mM for L-Leu-2-naphthylamide (mutant G428D, 37°C) [Ye 2007]; 0.132 mM for L-Leu-2-naphthylamide (mutant A429G, 37°C) [Ye 2007]; 0.25 mM for L-Leu-4-nitroanilide (pH 7.4, 37°C) [Demaegdt 2006]
kcat in Homo sapiens: 0.04-1.97 s-1 for Leu-4-methylcoumaryl-7-amide (pH 7.5, 37°C) [Matsumoto 2000]; 9.18 s-1 for Leu-4-methylcoumaryl-7-amide (pH 7.5, 37°C) [Matsumoto 2000]; 12.4 s-1 for S-benzyl-Cys-4-methylcoumaryl-7-amide (pH 7.5, 37°C) [Matsumoto 2000]
Specific activity in Homo sapiens: 4.35 µmol/min/mg [Sakura 1981]; 52 µmol/min/mg [Cornell 1980]
Function in Homo sapiens: malfunction (diabetes insipidus (DI) is a rare complication of pregnancy occurring in pregnancy, it is associated with excessive vasopressinase activity, secreted by placental trophoblasts, which increases the rate of degradation of anti-diuretic hormone. It is responsive to synthetic desmopressin 1-deamino-8-D-arginine vasopressin as this form is not degraded by placental vasopressinase. Vasopressinase-induced diabetes insipidus is associated with pre-eclampsia) [Rodrigo 2018]; metabolism (diabetes insipidus can manifest during pregnancy, induced by increased vasopressinase activity secreted by placental trophoblasts and usually manifests in the third trimester) [Rodrigo 2018]; physiological function (placental vasopressinase, expressed in placental trophoblasts, degrades endogenous anti-diuretic hormone (ADH) but not 1-deamino-8-D-arginine vasopressin (dDAVP), the synthetic form with a modified N-terminal, thereby allowing the resolution of symptoms with dDAVP administration) [Rodrigo 2018]; evolution (IRAP is a member of the oxytocinase subfamily of M1 aminopeptidases characterised by the presence of two key sequence motifs, the HEXXH zinc-binding and GXMEN substrate recognition sequences) [Hanson 2019]; analysis of the structure of IRAP in an intermediate semi-close conformation, overview. Significant rearrangements of the GAMEN motif in IRAP are observed upon ligand binding, which couples to the transition between the original partially open and a new, fully closed conformation of the protein. Molecular dynamics simulations of IRAP focusing on local adaptation to the binding of a pseudopeptidic ligand [Hanson 2019]; modeling of peptide hydrolysis in the active site of insulin-regulated aminopeptidase (IRAP) developed using density functional theory calculations and the cluster approach [Svensson 2015]; physiological function (aminopeptidases generate antigenic peptides influence immunodominance and adaptive cytotoxic immune responses. These enzymes efficiently process a vast number of different long peptide substrates. Insulin-regulated aminopeptidase prepares antigenic epitopes for crosspresentation in dendritic cells) [Mpakali 2015]; malfunction (peptide inhibitor DG026 is able to selectively downregulate IRAP-dependent cross-presentation by dendritic cells but leave ERAP1-dependent cross-presentation unaffected) [Mpakali 2017]; enzyme IRAP undergoes a conformational change upon inhibitor binding [Mpakali 2017]
Expression in Homo sapiens: down-regulated (peptide inhibitor [(5R)-6-amino-5-benzyl-2-(2,2-diphenylethyl)-3,6-dioxohexyl][(1R)-1-amino-3-phenylpropyl]phosphinic acid is able to selectively downregulate IRAP-dependent cross-presentation by dendritic cells) [Mpakali 2017]
Localisation in Homo sapiens: lysosome [Lampelo 1979]; microsome [Lampelo 1979]; mitochondrion [Lampelo 1979]; nucleus (low activity) [Lampelo 1979]; soluble [Lampelo 1979]; membrane (bound to) [Matsumoto 2000]; soluble (recombinant enzyme expressed in Chinese hamster ovary cells) [Matsumoto 2000]; membrane [Laustsen 2001, Andersson 2008]; membrane (membrane-bound placental enzyme is released into maternal blood flow via proteolytic cleavage by metalloproteases and metalloproteinases) [Mitsui 2004]; membrane (type III integral membrane protein, converted to a soluble form existing in maternal serum by metalloproteases) [Nomura 2005]; cytoplasmic vesicle (GLUT4-containing; defects in the intracellular trafficking of P-LAP/IRAP-containing GLUT4 vesicle are associated with type 2 diabetes) [Tsujimoto 2005]; plasma membrane (insulin induces a translocation of the enzyme from GLUT4 vesicles to plasma membrane by increasing the recycling rate) [Tsujimoto 2005]; cytoplasmic vesicle (GLUT4-containing; the enzyme colocalizes with GLUT4 in specific intracellular vesicles) [Albiston 2004]; membrane (type III integral membrane spanning protein) [Albiston 2004]; membrane (type II transmembrane protein) [Nomura 2004]; plasma membrane [Sano 2005]; cytoplasmic vesicle (GLUT4-containing. Insulin-regulated aminopeptidase is a marker protein for specialized vesicles containing the insulin-responsive glucose transporter, GLUT4. The enzyme is thought to be involved in the tethering of GLUT4 vesicles to intracellular compartments) [Chai 2004]; cytosol (P-LAP is translocated from the cytosol to the plasma membrane by oxytocin stimulation in vascular endothelial cells and by vasopressin in renal cells) [Chai 2004]; membrane (the soluble form present in maternal serum is converted from the membrane-bound form in placenta by an enzyme with metalloprotease activity by posttranslational proteolytic cleavage between Phe154 and Ala155. P-LAP is translocated from the cytosol to the plasma membrane by oxytocin stimulation in vascular endothelial cells and by vasopressin in renal cells) [Chai 2004]; plasma membrane (translocated with GLUT4 to the plasma membrane unedr insulin stimulation) [Chai 2004]; soluble (the soluble form present in maternal serum is converted from the membrane-bound form in placenta by an enzyme with metalloprotease activity) [Chai 2004]; membrane (comparison of enzyme activity in membranes of COS-7 cells, HEK-293 cells, SK-N-MC cells, CHO-K1 cells and MDBK cells. Comparatively, CHO-K1 cells display the highest level of enzyme. In all cell types, the enzyme predominates over aminopeptidase N) [Demaegdt 2006]
Localisation in Homo sapiens: Golgi apparatus (co-localization with marker TGN 38) [Fernando 2007]; microsome (enzyme is enriched in low density microsome, and exhibits lower levels in high density microsomes. Co-localization with the vesicular marker VAMP2) [Fernando 2007]; mitochondrion (low level of enzyme) [Fernando 2007]; plasma membrane (low level of enzyme) [Fernando 2007]

References:
[Roy 1989] Roy, A.C.; Sen, D.K.; Ratnam, S.S. Fractionation and characterization of oxytocinases in human semen (1989), J. Reprod. Fertil., 87, 163-168.
[Sakura 1981] Sakura, H.; Lin, T.Y.; Doi, M.; Mizutani, S.; Kawashima, Y. Purification and properties of ocytocinase, a metalloenzyme (1981), Biochem. Int., 2, 173-179.
[Cornell 1980] Cornell, J.S. Oxytocinase (L-cystine aminopeptidase) from term human placenta (1980), Biochem. Int., 1, 10-18.
[Lampelo 1979] Lampelo, S.; Vanha-Perttula, T. Fractionation and characterization of cystine aminopeptidase (oxytocinase) and arylamidase of the human placenta (1979), J. Reprod. Fertil., 56, 285-296.
[Hiwada 1978] Hiwada, K.; Saeki-Yamaguchi, C.; Inaoka, Y.; Kokubu, T. Cystine aminopeptidases from pregnancy serum and placenta (1978), Biochem. Med., 20, 296-304.
[Sjoeholm 1967a] Sjoeholm, I.; Yman, L. Degradation of oxytocin, lysine-vasopressin, angiotensin II and angiotensin-II-amide by oxytocinase (cystine aminopeptidase) (1967), Acta Pharm. Suec., 4, 65-76.
[Yamamoto 1988] Yamamoto, M.; Ishiura, S.; Sugita, H. Chloride-activated cystine aminopeptidase: A new enzyme in human skeletal muscle (1988), Biomed. Res., 9, 11-19.
[Itoh 1997] Itoh, C.; Watanabe, M.; Nagamatsu, A.; Soeda, S.; Kawarabayashi, T.; Shimeno, H. Two molecular species of oxytocinase (L-cystine aminopeptidase) in human placenta: purification and characterization (1997), Biol. Pharm. Bull., 20, 20-24.
[Matsumoto 2000] Matsumoto, H.; Rogi, T.; Yamashiro, K.; Kodama, S.; Tsuruoka, N.; Hattori, A.; Takio, K.; Mizutani, S.; Tsujimoto, M. Characterization of a recombinant soluble form of human placental leucine aminopeptidase/oxytocinase expressed in Chinese hamster ovary cells (2000), Eur. J. Biochem., 267, 46-52.
[Laustsen 2001] Laustsen, P.G.; Vang, S.; Kristensen, T. Mutational analysis of the active site of human insulin-regulated aminopeptidase (2001), Eur. J. Biochem., 268, 98-104.
[Mitsui 2004] Mitsui, T.; Nomura, S.; Itakura, A.; Mizutani, S. Role of aminopeptidases in the blood pressure regulation (2004), Biol. Pharm. Bull., 27, 768-771.
[Nomura 2005] Nomura, S.; Ito, T.; Yamamoto, E.; Sumigama, S.; Iwase, A.; Okada, M.; Shibata, K.; Ando, H.; Ino, K.; Kikkawa, F.; Mizutani, S. Gene regulation and physiological function of placental leucine aminopeptidase/oxytocinase during pregnancy (2005), Biochim. Biophys. Acta, 1751, 19-25.
[Tsujimoto 2005] Tsujimoto, M.; Hattori, A. The oxytocinase subfamily of M1 aminopeptidases (2005), Biochim. Biophys. Acta, 1751, 9-18.
[Albiston 2004] Albiston, A.L.; Fernando, R.; Ye, S.; Peck, G.R.; Chai, S.Y. Alzheimer's, angiotensin IV and an aminopeptidase (2004), Biol. Pharm. Bull., 27, 765-767.
[Nomura 2004] Nomura, S.; Tsujimoto, M.; Mizutani, S. Cystinyl aminopeptidase, oxytocinase and insulin-regulated aminopeptidase (2004), Handbook of proteolytic enzymes (Barrett, A. J. , Rawlings, N. D. , Woessner, J. F. , eds. ) Academic Press, 1, 307-311.
[Sano 2005] Sano, M.; Itakura, A.; Ito, M.; Takeuchi, M.; Okada, M.; Kotani, T.; Mizutani, S.; Kikkawa, F. Placental leucine aminopeptidase might regulate the effects of oxytocin with resolution in endothelial cells (2005), Med. Sci. Monit., 11, BR195-199.
[Chai 2004] Chai, S.Y.; Fernando, R.; Ye, S.; Peck, G.R.; Albiston, A.L. Insulin-regulated aminopeptidase (2004), Proteases in Biology and Disease (Hooper, N. M. ; Lendeckel, U. , eds. ) Springer, 2, 61-81.
[Ye 2007] Ye, S.; Chai, S.Y.; Lew, R.A.; Albiston, A.L. Insulin-regulated aminopeptidase: analysis of peptide substrate and inhibitor binding to the catalytic domain (2007), Biol. Chem., 388, 399-403.
[Demaegdt 2006] Demaegdt, H.; Lenaerts, P.J.; Swales, J.; De Backer, J.P.; Laeremans, H.; Le, M.T.; Kersemans, K.; Vogel, L.K.; Michotte, Y.; Vanderheyden, P.; Vauquelin, G. Angiotensin AT4 receptor ligand interaction with cystinyl aminopeptidase and aminopeptidase N: [125I]angiotensin IV only binds to the cystinyl aminopeptidase apo-enzyme (2006), Eur. J. Pharmacol., 546, 19-27.
[Fernando 2007] Fernando, R.N.; Luff, S.E.; Albiston, A.L.; Chai, S.Y. Sub-cellular localization of insulin-regulated membrane aminopeptidase, IRAP to vesicles in neurons (2007), J. Neurochem., 102, 967-976.
[Axen 2006] Axen, A.; Lindeberg, G.; Demaegdt, H.; Vauquelin, G.; Karlen, A.; Hallberg, M. Cyclic insulin-regulated aminopeptidase (IRAP)/AT4 receptor ligands (2006), J. Pept. Sci., 12, 705-713.
[Axen 2007] Axen, A.; Andersson, H.; Lindeberg, G.; Roennholm, H.; Kortesmaa, J.; Demaegdt, H.; Vauquelin, G.; Karlen, A.; Hallberg, M. Small potent ligands to the insulin-regulated aminopeptidase (IRAP)/AT(4) receptor (2007), J. Pept. Sci., 13, 434-444.
[Andersson 2008] Andersson, H.; Demaegdt, H.; Vauquelin, G.; Lindeberg, G.; Karlen, A.; Hallberg, M. Ligands to the (IRAP)/AT4 receptor encompassing a 4-hydroxydiphenylmethane scaffold replacing Tyr2 (2008), Bioorg. Med. Chem., 16, 6924-6935.
[Mountford 2014] Mountford, S.J.; Albiston, A.L.; Charman, W.N.; Ng, L.; Holien, J.K.; Parker, M.W.; Nicolazzo, J.A.; Thompson, P.E.; Chai, S.Y. Synthesis, structure-activity relationships and brain uptake of a novel series of benzopyran inhibitors of insulin-regulated aminopeptidase (2014), J. Med. Chem., 57, 1368-1377.
[Papakyriakou 2015] Papakyriakou, A.; Zervoudi, E.; Tsoukalidou, S.; Mauvais, F.X.; Sfyroera, G.; Mastellos, D.C.; van Endert, P.; Theodorakis, E.A.; Vourloumis, D.; Stratikos, E. 3,4-diaminobenzoic acid derivatives as inhibitors of the oxytocinase subfamily of m1 aminopeptidases with immune-regulating properties (2015), J. Med. Chem., 58, 1524-1543.
[Rodrigo 2018] Rodrigo, N.; Hocking, S. Transient diabetes insipidus in a post-partum woman with pre-eclampsia associated with residual placental vasopressinase activity (2018), Endocrinol. Diabetes Metab. Case Rep., 2018, 18-0052 .
[Hanson 2019] Hanson, A.L.; Morton, C.J.; Parker, M.W.; Bessette, D.; Kenna, T.J. The genetics, structure and function of the M1 aminopeptidase oxytocinase subfamily and their therapeutic potential in immune-mediated disease (2019), Hum. Immunol., 80, 281-289 .
[Svensson 2015] Svensson, F.; Engen, K.; Lundbaeck, T.; Larhed, M.; Skoeld, C. Virtual screening for transition state analogue inhibitors of IRAP based on quantum mechanically derived reaction coordinates (2015), J. Chem. Inf. Model., 55, 1984-1993 .
[Mpakali 2015] Mpakali, A.; Saridakis, E.; Harlos, K.; Zhao, Y.; Papakyriakou, A.; Kokkala, P.; Georgiadis, D.; Stratikos, E. Crystal structure of insulin-regulated aminopeptidase with bound substrate analogue provides insight on antigenic epitope precursor recognition and processing (2015), J. Immunol., 195, 2842-2851 .
[Mpakali 2017] Mpakali, A.; Saridakis, E.; Harlos, K.; Zhao, Y.; Kokkala, P.; Georgiadis, D.; Giastas, P.; Papakyriakou, A.; Stratikos, E. ligand-induced conformational change of insulin-regulated aminopeptidase insights on catalytic mechanism and active site plasticity (2017), J. Med. Chem., 60, 2963-2972 .